An enzyme

[Reaction]
* ATP + protein L-histidine = ADP + protein Ntau-phospho-L-histidine

[Reactions in KEGG]
* ATP + Protein histidine <=> ADP + Protein N(tau)-phospho-L-histidine (R02626)

[Substrates]
* ATP; protein L-histidine

[Products]
* ADP; protein Ntau-phospho-L-histidine

This enzyme is protein-histidine tele-kinase.
EC 2.7.13.2
Class: Transferases > Transferring phosphorus-containing groups > Protein-histidine kinases
Systematic name: ATP:protein-L-histidine Ntau-phosphotransferase
Also called: ATP:protein-L-histidine N-tele-phosphotransferase; histidine kinase (ambiguous); histidine protein kinase (ambiguous); protein histidine kinase (ambiguous); protein kinase (histidine) (ambiguous); HK3

[Comment]
* A number of histones can act as acceptor.

[History]
* EC 2.7.13.2 created 1989 as EC 2.7.3.12, transferred 2005 to EC 2.7.13.2

[References]
* Fujitaki JM et al. Characterization of chemical and enzymatic acid-labile phosphorylation of histone H4 using phosphorus-31 nuclear magnetic resonance. Biochemistry 20:3658-64 (1981) PMID:7196259
* Huebner VD and Matthews HR. Phosphorylation of histidine in proteins by a nuclear extract of Physarum polycephalum plasmodia. J Biol Chem 260:16106-13 (1985) PMID:4066704
